carprofen
Canis lupus familiaris, Comparative Toxicogenomics Database, MeSH C007005

Carprofen results in decreased expression of mRNA:
- PTGS2 (PMID 15198222)
